MNXR203844: reaction in the MetaNetX namespace

Reaction: (13S)-hydroperoxy-(9Z,11E)-octadecadienoate (MNXM1104179) = (9Z,13S)-12,13-epoxyoctadeca-9,11-dienoate (MNXM1363999) + H2O (WATER)
Mass and charge balanced.
Compounds:
- (13S)-hydroperoxy-(9Z,11E)-octadecadienoate (MNXM1104179; chebi:57466), C18H31O4, charge -1, SMILES CCCCC[C@@H](/C=C/C=C\CCCCCCCC(=O)[O-])OO
- (9Z,13S)-12,13-epoxyoctadeca-9,11-dienoate (MNXM1363999; chebi:57465), C18H29O3, charge -1, SMILES CCCCC[C@@H]1O/C1=C\C=C/CCCCCCCC(=O)[O-]
- H2O (WATER; mnx:WATER), H2O, charge 0, SMILES [H]O[H]

The same reaction in each source database:
- Rhea 84075: (13S)-hydroperoxy-(9Z,11E)-octadecadienoate = (9Z,13S)-12,13-epoxyoctadeca-9,11-dienoate + H2O
